Thiamine diphosphate biosynthesis in Legionella pneumophila (strain Corby)

Class: Cofactor biosynthesis

Member: Thiazole synthase, gene thiG (LPC_0991), UniProt A5IC64, EC 2.8.1.10
  [ThiS sulfur-carrier protein]-C-terminal-Gly-aminoethanethioate + 2-iminoacetate + 1-deoxy-D-xylulose 5-phosphate = [ThiS sulfur-carrier protein]-C-terminal Gly-Gly + 2-[(2R,5Z)-2-carboxy-4-methylthiazol-5(2H)-ylidene]ethyl phosphate + 2 H2O + H(+) [RHEA:26297]
  Location: Cytoplasm
  Function: Catalyzes the rearrangement of 1-deoxy-D-xylulose 5-phosphate (DXP) to produce the thiazole phosphate moiety of thiamine. Sulfur is provided by the thiocarboxylate moiety of the carrier protein ThiS. In vitro, sulfur can be provided by H(2)S.
  Evidence for the pathway: by sequence model
